A KEGG ortholog group

## Functional classification
KEGG Orthology (KO) > Not Included in Pathway or Brite > Unclassified: genetic information processing > Viral proteins

This ortholog is Steigviridae DNA polymerase I.
KEGG ortholog K26714
